Generated from the BioCyc Pathway/Genome Database Rhodospirillum rubrum ATCC 11170 (SBML model, repository pnnl/Pathway_Controlled_Optimization)

Compartments: CCO-IN; CCO-CYTOSOL

Species
- 2-oxoglutarate: symbol _2__45__KETOGLUTARATE_c; in CCO-CYTOSOL; CHEBI:16810; cas 328-50-7; HMDB HMDB00208; PubChem 164533; KEGG C00026
- acetyl-CoA: symbol ACETYL__45__COA_c; in CCO-CYTOSOL; CHEBI:57288; cas 72-89-9; HMDB HMDB01206; PubChem 45266541; KEGG C00024
- ADP: symbol ADP_c; in CCO-CYTOSOL; CHEBI:456216; cas 58-64-0; HMDB HMDB01341; PubChem 7058055; KEGG C00008
- ATP: symbol ATP_c; in CCO-CYTOSOL; CHEBI:30616; cas 56-65-5; HMDB HMDB00538; PubChem 5461108; KEGG C00002
- an aminated amino group donor: symbol Aminated__45__Amine__45__Donors_c; in CCO-CYTOSOL
- CO2: symbol CARBON__45__DIOXIDE_c; in CCO-CYTOSOL; CHEBI:16526; cas 124-38-9; HMDB HMDB01967; PubChem 280; KEGG C00011
- cis-aconitate: symbol CIS__45__ACONITATE_c; in CCO-CYTOSOL; CHEBI:16383; cas 585-84-2; HMDB HMDB00072; PubChem 5459816; KEGG C00417
- citrate: symbol CIT_c; in CCO-CYTOSOL; CHEBI:16947; cas 77-92-9; HMDB HMDB00094; PubChem 31348; KEGG C00158
- coenzyme A: symbol CO__45__A_c; in CCO-CYTOSOL; CHEBI:57287; cas 85-61-0; HMDB HMDB01423; PubChem 25113190; KEGG C00010
- a deaminated amino group donor: symbol Deaminated__45__Amine__45__Donors_c; in CCO-CYTOSOL
- an electron-transfer quinol: symbol ETR__45__Quinols_c; in CCO-CYTOSOL
- an electron-transfer quinone: symbol ETR__45__Quinones_c; in CCO-CYTOSOL
- fumarate [CCO-IN]: symbol FUM_CCO__45__IN; CHEBI:29806; cas 110-17-8; HMDB HMDB00134; PubChem 5460307; KEGG C00122
- fumarate [CCO-CYTOSOL]: symbol FUM_c; CHEBI:29806; cas 110-17-8; HMDB HMDB00134; PubChem 5460307; KEGG C00122
- L-glutamate: symbol GLT_c; in CCO-CYTOSOL; CHEBI:29985; cas 56-86-0; HMDB HMDB00148; PubChem 5460299; KEGG C00025
- glyoxylate: symbol GLYOX_c; in CCO-CYTOSOL; CHEBI:36655; cas 298-12-4; HMDB HMDB00119; PubChem 3614358; KEGG C00048
- (S)-malate: symbol MAL_c; in CCO-CYTOSOL; CHEBI:15589; cas 6915-15-7; HMDB HMDB00156; PubChem 5459792; KEGG C00149
- NAD+: symbol NAD_c; in CCO-CYTOSOL; CHEBI:57540; cas 53-84-9; HMDB HMDB00902; PubChem 15938971; KEGG C00003
- NADH: symbol NADH_c; in CCO-CYTOSOL; CHEBI:57945; cas 58-68-4; HMDB HMDB01487; PubChem 21604869; KEGG C00004
- NADP+: symbol NADP_c; in CCO-CYTOSOL; CHEBI:58349; cas 53-59-8; HMDB HMDB00217; PubChem 15938972; KEGG C00006
- NADPH: symbol NADPH_c; in CCO-CYTOSOL; CHEBI:57783; cas 2646-71-1; HMDB HMDB00221; PubChem 15983949; KEGG C00005
- oxaloacetate: symbol OXALACETIC_ACID_c; in CCO-CYTOSOL; CHEBI:16452; cas 328-42-7; HMDB HMDB00223; PubChem 164550; KEGG C00036
- an oxidized ferredoxin [iron-sulfur] cluster: symbol Oxidized__45__ferredoxins_c
- H+: symbol PROTON_c; in CCO-CYTOSOL; CHEBI:15378; cas 12408-02-5; HMDB HMDB59597; PubChem 1038; KEGG C00080
- phosphate: symbol Pi_c; in CCO-CYTOSOL; CHEBI:43474; cas 14265-44-2; HMDB HMDB00973; PubChem 3681305
- a reduced ferredoxin [iron-sulfur] cluster: symbol Reduced__45__ferredoxins_c; CHEBI:17513; KEGG C00138
- succinate [CCO-IN]: symbol SUC_CCO__45__IN; CHEBI:30031; cas 110-15-6; HMDB HMDB00254; PubChem 160419; KEGG C00042
- succinate [CCO-CYTOSOL]: symbol SUC_c; CHEBI:30031; cas 110-15-6; HMDB HMDB00254; PubChem 160419; KEGG C00042
- succinyl-CoA: symbol SUC__45__COA_c; in CCO-CYTOSOL; CHEBI:57292; cas 604-98-8; HMDB HMDB01022; PubChem 45266545; KEGG C00091
- D-threo-isocitrate: symbol THREO__45__DS__45__ISO__45__CITRATE_c; in CCO-CYTOSOL; CHEBI:15562; cas 320-77-4; HMDB HMDB01874; PubChem 5459771; KEGG C00451
- H2O: symbol WATER_c; in CCO-CYTOSOL; CHEBI:15377; cas 7732-18-5; HMDB HMDB02111; PubChem 962; KEGG C00001

Reactions
1. FUMHYDR-RXN: (S)-malate <=> fumarate [CCO-CYTOSOL] + H2O
   EC 4.2.1.2, rhea 12463, KEGG R01082
2. MALATE-DEH-RXN: (S)-malate + NAD+ <=> oxaloacetate + NADH + H+
   EC 1.1.1.37, rhea 21435, KEGG R00342
3. 2-OXOGLUTARATE-SYNTHASE-RXN: 2-oxoglutarate + coenzyme A + 2 an oxidized ferredoxin [iron-sulfur] cluster <=> succinyl-CoA + CO2 + 2 a reduced ferredoxin [iron-sulfur] cluster + H+
   EC 1.2.7.3, rhea 17300, KEGG R01197
4. RXN-12912: 2-oxoglutarate + an aminated amino group donor <=> L-glutamate + a deaminated amino group donor
   EC 2.6.1.-
5. ACONITATEHYDR-RXN: cis-aconitate + H2O <=> D-threo-isocitrate
   rhea 22147, KEGG R01900
6. MALSYN-RXN: acetyl-CoA + H2O + glyoxylate => H+ + (S)-malate + coenzyme A
   EC 2.3.3.9, rhea 18182, KEGG R00472
7. CITSYN-RXN: acetyl-CoA + H2O + oxaloacetate => citrate + coenzyme A + H+
   EC 2.3.3.1, EC 2.3.3.16, rhea 16846, KEGG R00351
8. ACONITATEDEHYDR-RXN: citrate <=> cis-aconitate + H2O
   rhea 10231, KEGG R01325
9. ISOCIT-CLEAV-RXN: D-threo-isocitrate => glyoxylate + succinate [CCO-CYTOSOL]
   EC 4.1.3.1, rhea 13248, KEGG R00479
10. ISOCITDEH-RXN: D-threo-isocitrate + NADP+ <=> 2-oxoglutarate + CO2 + NADPH
   EC 1.1.1.42, rhea 19632, KEGG R00267
11. SUCCCOASYN-RXN: succinate [CCO-CYTOSOL] + coenzyme A + ATP <=> succinyl-CoA + ADP + phosphate
   EC 6.2.1.5, rhea 17664, KEGG R00405
12. RXN-14971: an electron-transfer quinone + succinate [CCO-IN] => an electron-transfer quinol + fumarate [CCO-IN]
   EC 1.3.5.1, rhea 40524